Organism: Homo sapiens

Regulation collected from pathway and interaction resources:
- PJA2 (E3 ubiquitin-protein ligase Praja-2) activates [this gene product] [SIGNOR; PMID 28471450]
- AR (Androgen receptor) regulates transcription of [this gene product] [HTRIdb; PMID 20610535]
- FOXP3 (Forkhead box protein P3) regulates transcription of [this gene product] [HTRIdb; PMID 20554955]

Intercellular roles and location: intracellular

Target: MFHAS1
Identifier: Q9Y4C4
Protein name: Malignant fibrous histiocytoma-amplified sequence 1